Biosynthesis of entianin in Bacillus subtilis subsp. spizizenii

Organism: Bacillus subtilis subsp. spizizenii (NCBI taxon 96241)
Biosynthetic class: ribosomal, RiPP (RiPP type Lanthipeptide)
Locus: HQ871873.1. Evidence linking the locus to the compound: Knock-out studies; Enzymatic assays; Heterologous expression; Gene expression correlated with compound production
Annotation: completeness complete, quality questionable.

Compounds
- entianin: C150H231N39O38S5, 3346.5946 Da; SMILES NC(CC1=CNC2=C1C=CC=C2)C(NC(CCCCN)C(NC(CSCC(C(NC(C5C)C(N4C(C(NC([H])C(NC(CS5)C(NC(C(C)C)C(NC(C6C)C(NC([H])C(NC(CC(C)C)C(NC(CC(C)C)C(NC(CCC(N)=O)C(NC(C(NC(CS6)C(NC(CC7=CC=CC=C7)C(NC(CC(C)C)C(NC(CCC(N)=O)C(NC(C8C)C(NC(C(CC)C)C(NC(C9C)C(NC(CS8)C(NC(CC(N)=O)C(NC(CS9)C(NC(CCCCN)C(NC(C(CC)C)C(NC(C(NC(CCCCN)C(O)=O)=O)=C)=O)=O)=O)=O)=O)=O)=O)=O)=O)=O)=O)=O)=O)=CC)=O)=O)=O)=O)=O)=O)=O)=O)=O)CCC4)=O)=O)NC3=O)C(NC(CCC(O)=O)C(NC(C(NC3C(C)C)=O)=C)=O)=O)=O)=O; bioactivity: antibacterial, signalling

Genes, in cluster order
- etnB (AEK64491.1): EtnB. predicted role: biosynthetic; domains Lant_dehydr_N, Lanthipeptide_LanB_RRE, Lant_dehydr_C
- etnT (AEK64492.1): EtnT. predicted role: transport
- etnC (AEK64493.1): EtnC. predicted role: biosynthetic; domains LANC_like
- etnS (AEK64494.1): EtnS. predicted role: biosynthetic, additional; domains TIGR03731, mature_a
- etnI (AEK64495.1): EtnI
- etnF (AEK64496.1): EtnF. predicted role: transport
- etnE (AEK64497.1): EtnE
- etnG (AEK64498.1): EtnG
- etnR (AEK64499.1): EtnR. predicted role: regulatory
- etnK (AEK64500.1): EtnK. predicted role: regulatory
- yvaQ (AEK64501.1): YvaQ. predicted role: other

References: PMID 21239550, PMID 25381239